calystegine biosynthesis

Organisms with evidence: Solanum tuberosum, Hyoscyamus niger, Atropa belladonna
Source: PlantCyc 17.0

Identifier: PWY-5318
Pathway class: Tropane Alkaloid Biosynthesis
Linked pathways: tropinone -> tropane alkaloids biosynthesis; 1-methylpyrrolinium -> 1-methylpyrrolinium biosynthesis
Expected taxonomic range: Solanaceae
References: PMID 16653065

Summary:
Calystegines are nortropane alkaloids found in some solanaceae species. They may co-exist with tropane alkaloids in a single species such as H. niger. On the other hand, some solanaceae species such as potato only accumulates calystegines but not tropane alkaloids. Like the medicinal tropane alkaloids hyoscyamine and scopolamine, calystegines are derived from tropinone. In this branched pathway, a specific tropinone reductase, TR-II, stereo-specifically converts tropinone to pseudotropine which is later converted to calystegines via still unknown steps.

Reaction steps:
1. 1-methylpyrrolinium + malonyl-CoA + H2O + H+ => 4-(1-methyl-2-pyrrolidinyl)-3-oxobutanoate + coenzyme A + CO2 (EC 2.3.1; RXN-22717)
   no enzyme is linked to this step in the database
2. 4-(1-methyl-2-pyrrolidinyl)-3-oxobutanoate + dioxygen + a reduced [NADPH-hemoprotein reductase] + H+ => tropinone + CO2 + an oxidized [NADPH-hemoprotein reductase] + H2O (EC 1.14.13; RXN-22718)
   no enzyme is linked to this step in the database
3. H+ + NADPH + tropinone => NADP+ + pseudotropine (EC 1.1.1.236; TROPINONE-REDUCTASE-RXN)
   enzyme: tropinone reductase (TR-II) [Atropa belladonna], gene not recorded. Note: Tropinone reductase (TR-II) has been partially purified from Atropa belladonna. The enzyme appears as a homotrimer. NADPH is absolutely required, it cannot be replaced with NADH. In agreement with other TR-IIs, the A. belladonna TR-II has a high affinity with the substrate tropinone.
   enzyme: tropinone reductase (TR-II) [Hyoscyamus niger], gene not recorded; inhibited by Cu2+, p-chloromercuribenzoate, Hg2+; evidence: PMID 16653065, 15642710. Note: There are two tropinone reductases which catalyze the stereo-specific reduction of tropinone and give rise to separate alkaloid groups. The medicinal alkaloids hyoscyamine and scopolamine are derived from tropine, a product of tropinone reductase I (TR-I). Calystegines, non-medicinal alkaloids, are derived from pseudotropine, a product of tropinone reductase II (TR-II). TR-I and TR-II may co-exist in a plant. Their activities do not correlate with the level of alkaloid products accumulated in Hyoscyamus niger, indicating TR-I and TR-II are not rate-limiting reactions. Yet in another report, in-vivo over-expression of TRI or TRII in A. belladonna root cultures enhanced tropine or pseudotropine content, respectively, as well as their derived alkaloids. TR-I and TR-II have been purified from Hyoscyamus niger. TR-I is likely a homotetramer. TR-II is either a homotrimer or a homotetramer. Both enzymes show relatively broad substrate specificities. TR-II has a much higher affinity for the substrate tropinone than TR-I.
4. pseudotropine => an unknown compound (RXN-8258)
   no enzyme is linked to this step in the database
